Organism: Escherichia coli K-12 MG1655
Source: RegulonDB 14.5
Location: 716946-720822, reverse strand
Promoter sequences: the transcription start is the capital letter

Genes in order:
1. speFL (b4803): leader peptide SpeFL
2. speF (b0693): inducible ornithine decarboxylase
3. potE (b0692): putrescine transporter PotE

Transcription units:
- speFL, speF, potE; repressed by OmpR. Strong evidence, PMID 1939141.

Operon: speF-potE
